MNXR196619: reaction in the MetaNetX namespace

Reaction: 1,3,7-trimethylurate (MNXM1368925) + H2O2 (MNXM732620) = caffeine (MNXM680) + O2 (MNXM735438) + H2O (WATER)
Mass and charge balanced.
Compounds:
- 1,3,7-trimethylurate (MNXM1368925; chebi:691622), C8H10N4O3, charge 0, SMILES CN1C(=O)C2=C(NC(=O)N2C)N(C)C1=O
- H2O2 (MNXM732620; chebi:16240), H2O2, charge 0, SMILES [H]OO[H]
- caffeine (MNXM680; chebi:27732), C8H10N4O2, charge 0, SMILES CN1C=NC2=C1C(=O)N(C)C(=O)N2C
- O2 (MNXM735438; chebi:15379), O2, charge 0, SMILES O=O
- H2O (WATER; mnx:WATER), H2O, charge 0, SMILES [H]O[H]

The same reaction in each source database:
- MetaCyc RXN-11522: caffeine + dioxygen + H2O => 1,3,7-trimethylurate + hydrogen peroxide
